Ro 25-6981
organism not stated, Comparative Toxicogenomics Database, MeSH C109643

Interactions in context:
- Ro 25-6981 binds to and results in decreased activity of GRIN2B protein (PMID 21182900)
